irak4 (ZFIN:ZDB-GENE-040426-738)
Organism: Danio rerio
Type: Gene Ontology causal activity model

Annotated activities:
- irak4 acts causally upstream of or within positive regulation of DNA-templated transcription [PMID 15829296]
- irak4 acts causally upstream of or within response to bacterium [PMID 15829296]